ModelSEED biochemistry: EC 4.2.3 (part 1 of 3)

300 reactions.

ent-Copalyl-diphosphate diphosphate-lyase [ent-abieta-8(14),12-diene-forming] (rxn04176): Copalyl diphosphate => PPi + Levopimaradiene. EC 4.2.3.-, 4.2.3.32; KEGG R06302; MetaCyc RXN-8511
ent-Copalyl-diphosphate diphosphate-lyase [ent-abieta-8(14),12-diene-forming] (rxn04177): Copalyl diphosphate => PPi + Neoabietadiene. EC 4.2.3.-, 4.2.3.32; KEGG R06303; MetaCyc RXN-8512; also called neoabietadiene synthase
ent-Copalyl-diphosphate diphosphate-lyase [ent-abieta-8(14),12-diene-forming] (rxn04178): Copalyl diphosphate => PPi + Palustradiene. EC 4.2.3.-, 4.2.3.32; KEGG R06304; MetaCyc RXN-8513
R06421 (rxn04283): (L)-alpha-Terpineol => Geranyldiphosphate. EC 4.2.3.-; KEGG R06421; not balanced as written (MI:H:1/O:-6/P:-2|CI:3)
R06422 (rxn04284): (L)-alpha-Terpineol <=> 1,8-Cineol. EC 4.2.3.-; KEGG R06422
geranyl-diphosphate diphosphate-lyase [(3S)-linalool-forming] (rxn07447): H2O + Geranyldiphosphate => PPi + (+)-Linalool. EC 4.2.3.-, 4.2.3.25; KEGG R07631; MetaCyc 4.2.3.25-RXN, RXN-8570; Rhea 24116, 24117, 24118, 24119
alpha-Bisabolene synthase (rxn11881): Levomenol => Farnesyldiphosphate. EC 4.2.3.-; not balanced as written (MI:H:1/O:-6/P:-2|CI:3)
(2E,6E)-farnesyl-diphosphate diphosphate-lyase (alpha-humulene-forming) (rxn12056): Farnesyldiphosphate => PPi + Humulene. EC 4.2.3.-, 4.2.3.104; KEGG R08373; MetaCyc RXN-8415; Rhea 31895, 31896, 31897, 31898; also called alpha-humulene synthase
R08395 (rxn12057): Geranyldiphosphate => PPi + Car-3-ene. EC 4.2.3.-; KEGG R08395; MetaCyc RXN-8575; Rhea 32695, 32696, 32697, 32698
(2E,6E)-Farnesyl-diphosphate diphosphate-lyase (rxn12184): Farnesyldiphosphate => PPi + Acetone + Geosmin. EC 4.2.3.-; not balanced as written (MI:H:4/O:2)
D-glucose-6-phosphate phosphate-lyase (2-deoxy-scyllo-inosose-forming) (rxn14008): D-glucose-6-phosphate => Phosphate + 2-Deoxyinosose. EC 4.2.3.-, 4.2.3.124; KEGG R08617; MetaCyc RXN-13116; Rhea 33071, 33072, 33073, 33074; also called 2-deoxy-scyllo-inosose synthase; D-glucose-6-phosphate phosphate-lyase(2-deoxy-scyllo-inosose-forming)
(2E,6E)-Farnesyl-diphosphate diphosphate-lyase (adding water;acetone-geosmin-forming) (rxn14255): PPi + Acetone + Geosmin => 2 H2O + Farnesyldiphosphate. EC 4.2.3.-; KEGG R08543; also called (2E,6E)-Farnesyl-diphosphate diphosphate-lyase (addingwater; acetone-geosmin-forming)
geranyl-diphosphate diphosphate-lyase (cyclizing, Comphene-forming) (rxn14337): Geranyldiphosphate <=> PPi + Camphene. EC 4.2.3.-; KEGG R02011
D-glucose-6-phosphate phosphate-lyase (2-deoxy-scyllo-inosose-forming) (rxn15771): alpha-D-Glucose 6-phosphate => Phosphate + 2-Deoxyinosose. EC 4.2.3.-; KEGG R08617
D-glucose-6-phosphate phosphate-lyase (2-deoxy-scyllo-inosose-forming) (rxn15772): beta-D-Glucose 6-phosphate => Phosphate + 2-Deoxyinosose. EC 4.2.3.-; KEGG R08617
geranyl-diphosphate diphosphate-lyase [(E)-beta-ocimene-forming] (rxn16809): Geranyldiphosphate => PPi + beta-Ocimene. EC 4.2.3.-, 4.2.3.106; KEGG R09962; MetaCyc RXN-5109; Rhea 32691, 32692, 32693, 32694; also called (E)-beta-ocimene synthase
RXN-10568.c (rxn20952): (2Z,6Z)-Farnesyl diphosphate <=> PPi + beta-Santalene. EC 4.2.3.-; MetaCyc RXN-10568
(+)-2-epi-prezizaene synthase (rxn22400): (2Z,6E)-Farnesyl diphosphate <=> PPi + (+)-2-epi-prezizaene. EC 4.2.3.-; MetaCyc RXN-12117; Rhea 31415, 31416, 31417, 31418; also called (2Z,6E)-farnesyl-diphosphate diphosphate-lyase (cyclizing, (+)-2-epi-prezizaene-forming)
isopimara-8,15-diene synthase (rxn23196): Copalyl diphosphate => PPi + (+)-isopimara-8,15-diene. EC 4.2.3.-; MetaCyc RXN-12835; Rhea 32003, 32004, 32005, 32006
sclarene synthase (rxn23287): Copalyl diphosphate => PPi + sclarene. EC 4.2.3.-; MetaCyc RXN-12984
(Z)-biformene synthase (rxn23288): Copalyl diphosphate => PPi + (Z)-biformene. EC 4.2.3.-; MetaCyc RXN-12985; Rhea 40003, 40004, 40005, 40006
manool synthase (rxn23290): H2O + Copalyl diphosphate => PPi + manool. EC 4.2.3.-; MetaCyc RXN-12987; Rhea 40011, 40012, 40013, 40014
13-epi-manool synthase (rxn23291): H2O + Copalyl diphosphate => PPi + 13-epi-manool. EC 4.2.3.-; MetaCyc RXN-12988; Rhea 40015, 40016, 40017, 40018
(-)-ent-copalol synthase (rxn23298): H2O + Copalyl diphosphate => PPi + (-)-ent-copalol. EC 4.2.3.-; MetaCyc RXN-12995; Rhea 40019, 40020, 40021, 40022
ent-manool synthase (rxn23299): H2O + Copalyl diphosphate => PPi + ent-manool. EC 4.2.3.-; MetaCyc RXN-12996; Rhea 40031, 40032, 40033, 40034
syn-copalol synthase (rxn23302): H2O + syn-Copalyl diphosphate => PPi + syn-copalol. EC 4.2.3.-; MetaCyc RXN-12999; Rhea 40023, 40024, 40025, 40026
(13S)-vitexifolin A synthase (rxn23303): H2O + syn-Copalyl diphosphate => PPi + 13S-vitexifolin A. EC 4.2.3.-; MetaCyc RXN-13000; Rhea 40027, 40028, 40029, 40030
2-deoxy-scyllo-inosose synthase (rxn23398): D-glucose-6-phosphate => Phosphate + 2-Deoxyinosose. EC 4.2.3.-, 4.2.3.124; KEGG R08617; MetaCyc RXN-13116; Rhea 33071, 33072, 33073, 33074; also called D-glucose-6-phosphate phosphate-lyase (2-deoxy-scyllo-inosose-forming); D-glucose-6-phosphate phosphate-lyase(2-deoxy-scyllo-inosose-forming); obsolete duplicate of rxn14008
tetraprenyl-beta-curcumene synthase (rxn23598): all-trans-Heptaprenyl diphosphate => PPi + tetraprenyl-beta-curcumene. EC 4.2.3.-, 4.2.3.130; KEGG R10009; MetaCyc RXN-13337; Rhea 33123, 33124, 33125, 33126; also called all-trans-heptaprenyl-diphosphate diphosphate-lyase (cyclizing, tetraprenyl-beta-curcumene-forming)
miltiradiene synthase (rxn23599): Copalyl diphosphate => PPi + miltiradiene. EC 4.2.3.-, 4.2.3.131; KEGG R10585; MetaCyc RXN-13338; Rhea 33983, 33984, 33985, 33986; also called (+)-copaly-diphosphate diphosphate-lyase (cyclizing, miltiradiene-forming)
RXN-13399.c (rxn23646): H2O + Farnesyldiphosphate => PPi + 1-naphthalenol, decahydro-1,4a-dimethyl-7-(1-methylethenyl)-, (1S,4aS,7R,8aS)-. EC 4.2.3.-; MetaCyc RXN-13399
RXN-13409.c (rxn23653): Farnesyldiphosphate => PPi + (+)-selina-4,11-diene. EC 4.2.3.-; MetaCyc RXN-13409
RXN-5103.c (rxn24046): Geranyldiphosphate => PPi + CPD-4893. EC 4.2.3.-; MetaCyc RXN-5103
RXN-5105.c (rxn24047): Geranyldiphosphate => PPi + (+)-(1S)-alpha-thujene. EC 4.2.3.-; MetaCyc RXN-5105
RXN-5122.c (rxn24053): Geranyldiphosphate => PPi + (+)-2-carene. EC 4.2.3.-; MetaCyc RXN-5122
RXN-5123.c (rxn24054): Geranyldiphosphate => PPi + (Z)-beta-ocimene. EC 4.2.3.-; MetaCyc RXN-5123; Rhea 68824, 68825, 68826, 68827
alpha-copaene synthase (rxn24910): Farnesyldiphosphate <=> PPi + Copaene. EC 4.2.3.-, 4.2.3.133; KEGG R10584; MetaCyc RXN-8416; also called (2E,6E)-farnesyl-diphosphate diphosphate-lyase (cyclizing, alpha-copaene-forming)
RXN-8419.c (rxn24912): Farnesyldiphosphate => PPi + isobazzanene. EC 4.2.3.-; MetaCyc RXN-8419
RXN-8421.c (rxn24913): Farnesyldiphosphate <=> PPi + (+)-beta-barbatene. EC 4.2.3.-; MetaCyc RXN-8421
RXN-8423.c (rxn24914): Farnesyldiphosphate => PPi + beta-acoradiene. EC 4.2.3.-; MetaCyc RXN-8423
RXN-8428.c (rxn24917): Farnesyldiphosphate => PPi + alpha-Chamigrene. EC 4.2.3.-; MetaCyc RXN-8428
RXN-8431.c (rxn24918): Farnesyldiphosphate => PPi + delta-cuprenene. EC 4.2.3.-; MetaCyc RXN-8431
RXN-8432.c (rxn24919): Farnesyldiphosphate => PPi + beta-Elemene. EC 4.2.3.-; MetaCyc RXN-8432; Rhea 68712, 68713, 68714, 68715
RXN-8542.c (rxn24995): Farnesyldiphosphate => PPi + sibirene. EC 4.2.3.-; MetaCyc RXN-8542; Rhea 25460, 25461, 25462, 25463
RXN-8543.c (rxn24996): Farnesyldiphosphate => PPi + alpha-himachalene. EC 4.2.3.-; MetaCyc RXN-8543; Rhea 25476, 25477, 25478, 25479
RXN-8544.c (rxn24997): Farnesyldiphosphate => PPi + beta-himachalene. EC 4.2.3.-; MetaCyc RXN-8544; Rhea 25468, 25469, 25470, 25471
RXN-8545.c (rxn24998): Farnesyldiphosphate => PPi + gamma-himachalene. EC 4.2.3.-; MetaCyc RXN-8545; Rhea 25472, 25473, 25474, 25475
RXN-8548.c (rxn24999): Farnesyldiphosphate <=> PPi + alpha-Cubebene. EC 4.2.3.-; MetaCyc RXN-8548
beta-copaene synthase (rxn25000): Farnesyldiphosphate <=> PPi + beta-copaene. EC 4.2.3.-, 4.2.3.127; KEGG R10006; MetaCyc RXN-8551; Rhea 33111, 33112, 33113, 33114; also called (2E,6E)-farnesyl-diphosphate diphosphate-lyase (cyclizing, beta-copaene-forming)
RXN-8554.c (rxn25001): Farnesyldiphosphate => PPi + (Z,E)-germacrene B. EC 4.2.3.-; MetaCyc RXN-8554
RXN-8555.c (rxn25002): Farnesyldiphosphate => PPi + seli-3,7(11)-diene. EC 4.2.3.-; MetaCyc RXN-8555
RXN-8557.c (rxn25003): Farnesyldiphosphate => PPi + guaia-6,9-diene. EC 4.2.3.-; MetaCyc RXN-8557
RXN-8558.c (rxn25004): Farnesyldiphosphate <=> PPi + longicyclene. EC 4.2.3.-; MetaCyc RXN-8558
RXN-8559.c (rxn25005): Farnesyldiphosphate <=> PPi + beta-longipinene. EC 4.2.3.-; MetaCyc RXN-8559
RXN-8560.c (rxn25006): Farnesyldiphosphate => PPi + beta-Gurjunene. EC 4.2.3.-; MetaCyc RXN-8560
RXN-8571.c (rxn25008): H2O + Farnesyldiphosphate <=> PPi + longiborneol. EC 4.2.3.-; MetaCyc RXN-8571
RXN-8573.c (rxn25010): Farnesyldiphosphate <=> PPi + cyclosativene. EC 4.2.3.-; MetaCyc RXN-8573
RXN-8577.c (rxn25011): Geranyldiphosphate => PPi + (-)-2-carene. EC 4.2.3.-; MetaCyc RXN-8577
(-)-alpha-cedrene synthase (rxn25013): Farnesyldiphosphate <=> PPi + alpha-Cedrene. EC 4.2.3.-; MetaCyc RXN-8585; Rhea 68536, 68537, 68538, 68539
RXN-8586.c (rxn25014): Farnesyldiphosphate <=> PPi + beta-cedrene. EC 4.2.3.-; MetaCyc RXN-8586
RXN-8587.c (rxn25015): Farnesyldiphosphate => PPi + Alpha-selinene. EC 4.2.3.-; MetaCyc RXN-8587
RXN-8589.c (rxn25016): Farnesyldiphosphate => PPi + alpha-Cadinene. EC 4.2.3.-; MetaCyc RXN-8589; Rhea 69444, 69445, 69446, 69447
RXN-8590.c (rxn25017): Farnesyldiphosphate => PPi + beta-Cadinene. EC 4.2.3.-; MetaCyc RXN-8590; Rhea 68596, 68597, 68598, 68599
RXN-8591.c (rxn25018): Farnesyldiphosphate => PPi + (+)-gamma-amorphene. EC 4.2.3.-; MetaCyc RXN-8591
gamma-muurolene synthase (rxn25019): Farnesyldiphosphate => PPi + (+)-gamma-muurolene. EC 4.2.3.-, 4.2.3.126; KEGG R10005; MetaCyc RXN-8592; Rhea 33107, 33108, 33109, 33110; also called (2E,6E)-farnesyl-diphosphate diphosphate-lyase (cyclizing, gamma-muurolene-forming)
RXN-8593.c (rxn25020): Farnesyldiphosphate => PPi + (+)-gamma-bulgarene. EC 4.2.3.-; MetaCyc RXN-8593
RXN-8594.c (rxn25021): Farnesyldiphosphate => PPi + (+)-delta-amorphene. EC 4.2.3.-; MetaCyc RXN-8594
RXN-8595.c (rxn25022): Farnesyldiphosphate => PPi + (+)-beta-amorphene. EC 4.2.3.-; MetaCyc RXN-8595
RXN-8597.c (rxn25024): Farnesyldiphosphate => PPi + (+)-beta-bulgarene. EC 4.2.3.-; MetaCyc RXN-8597
RXN-8598.c (rxn25025): Farnesyldiphosphate => PPi + (+)-alpha-amorphene. EC 4.2.3.-, 4.2.3.162; MetaCyc RXN-18789, RXN-8598; Rhea 53640, 53641, 53642, 53643
alpha-muurolene synthase (rxn25026): Farnesyldiphosphate => PPi + (+)-alpha-muurolene. EC 4.2.3.-, 4.2.3.125; KEGG R10004; MetaCyc RXN-8599; Rhea 33103, 33104, 33105, 33106; also called (2E,6E)-farnesyl-diphosphate diphosphate-lyase (cyclizing, alpha-muurolene-forming)
RXN-8600.c (rxn25027): Farnesyldiphosphate => PPi + (+)-alpha-bulgarene. EC 4.2.3.-; MetaCyc RXN-8600
(+)-sativene synthase (rxn25028): Farnesyldiphosphate <=> PPi + (+)-sativene. EC 4.2.3.-, 4.2.3.129; MetaCyc RXN-8601
RXN-8602.c (rxn25029): Farnesyldiphosphate <=> PPi + beta-ylangene. EC 4.2.3.-; MetaCyc RXN-8602; Rhea 69775, 69776, 69777, 69778
RXN-8603.c (rxn25030): Farnesyldiphosphate <=> PPi + alpha-Ylangene. EC 4.2.3.-; MetaCyc RXN-8603
beta-cubebene synthase (rxn25031): Farnesyldiphosphate <=> PPi + beta-Cubebene. EC 4.2.3.-, 4.2.3.128; KEGG R10007; MetaCyc RXN-8604; Rhea 32019, 32020, 32021, 32022; also called (2E,6E)-farnesyl-diphosphate diphosphate-lyase (cyclizing, beta-cubebene-forming)
RXN-8605.c (rxn25032): Farnesyldiphosphate => PPi + 2 H+ + nootkatene. EC 4.2.3.-; MetaCyc RXN-8605; not balanced as written (CI:2)
RXN-8606.c (rxn25033): Farnesyldiphosphate <=> PPi + Cyperene. EC 4.2.3.-; MetaCyc RXN-8606
RXN-8607.c (rxn25034): Farnesyldiphosphate <=> PPi + rotundene. EC 4.2.3.-; MetaCyc RXN-8607
RXN-8610.c (rxn25035): Farnesyldiphosphate => PPi + 4 H+ + gamma-calacorene. EC 4.2.3.-; MetaCyc RXN-8610; not balanced as written (CI:4)
RXN-8611.c (rxn25036): Farnesyldiphosphate => PPi + 6 H+ + cadalene. EC 4.2.3.-; MetaCyc RXN-8611; not balanced as written (CI:6)
sesquisabinene synthase (rxn25040): Farnesyldiphosphate => PPi + Sesquisabinene. EC 4.2.3.-; MetaCyc RXN-8622
RXN-10566.c (rxn28152): Farnesyldiphosphate <=> PPi + (+)-endo-beta-Bergamotene. EC 4.2.3.-
RXN-5109.d (rxn28305): Geranyldiphosphate => PPi + beta-Ocimene. EC 4.2.3.-, 4.2.3.106; KEGG R09962; MetaCyc RXN-5109; Rhea 32691, 32692, 32693, 32694; also called (E)-beta-ocimene synthase; geranyl-diphosphate diphosphate-lyase [(E)-beta-ocimene-forming]; obsolete duplicate of rxn16809
RXN-8552.c (rxn28402): Farnesyldiphosphate <=> PPi + CPD-8743. EC 4.2.3.-
RXN-8618 (rxn31774): H2O + (E)-geranyl phosphate => PPi + Geraniol. EC 4.2.3.-; not balanced as written (MI:O:3/P:1|CI:-1)
4.2.3.16-RXN (rxn39093): (E)-geranyl phosphate => PPi + Limonene. EC 4.2.3.16-; not balanced as written (MI:O:3/P:1|CI:-1)
RXN-8618 (rxn39104): H2O + (E)-geranyl phosphate => PPi + Geraniol. EC 4.2.3.-; not balanced as written (MI:O:3/P:1|CI:-1); obsolete duplicate of rxn31774
unnamed reaction (rxn45903): Farnesyldiphosphate => PPi + (+)-eremophilene. EC 4.2.3.ek; MetaCyc RXN-18791; Rhea 52804, 52805, 52806, 52807
unnamed reaction (rxn48308): Copalyl diphosphate => PPi + (4aS,4bR,7S,8aR,10aS)-7-ethenyl-4b,7,10a-trimethyl-1-methylidene-decahydrophenanthrene. EC 4.2.3.fr; MetaCyc RXN-19635; Rhea 58160, 58161, 58162, 58163
O-phospho-L-homoserine phosphate-lyase (adding water;L-threonine-forming) (rxn01069): H2O + O-Phospho-L-homoserine => Phosphate + L-Threonine. EC 4.2.3.1, 4.2.99.2; dG'0 -6.9 +/- 0.7 kcal/mol (eQuilibrator); KEGG R01466; MetaCyc THRESYN-RXN; BiGG THR4_1, THRS; Rhea 10840, 10841, 10842, 10843; also called O-Phospho-L-homoserine phospho-lyase (adding water); O-phospho-L-homoserine phosphate-lyase (adding water, L-threonine-forming); O-phospho-L-homoserine phospho-lyase (adding water); threonine synthase
O-Phospho-4-hydroxy-L-threonine phospho-lyase (adding water) (rxn03446): H2O + 4-(Phosphonooxy)-threonine => Phosphate + 4-Hydroxy-L-threonine. EC 4.2.3.1; dG'0 -3.6 +/- 0.3 kcal/mol (eQuilibrator); KEGG R05086; BiGG 4HTHRS, THR4_2; Rhea 30659, 30660, 30661, 30662; also called 4-Hydroxy-L-threonine synthase
THRESYN-RXN.d (rxn29012): H2O + O-Phospho-L-homoserine => Phosphate + L-Threonine. EC 4.2.3.1, 4.2.99.2; dG'0 -6.9 +/- 0.7 kcal/mol (eQuilibrator); KEGG R01466; MetaCyc THRESYN-RXN; BiGG THR4_1, THRS; Rhea 10840, 10841, 10842, 10843; also called O-Phospho-L-homoserine phospho-lyase (adding water); O-phospho-L-homoserine phosphate-lyase (adding water, L-threonine-forming); O-phospho-L-homoserine phosphate-lyase (adding water;L-threonine-forming); O-phospho-L-homoserine phospho-lyase (adding water); obsolete duplicate of rxn01069, rxn31088
THRESYN-RXN (rxn31088): H2O + O-Phospho-L-homoserine => Phosphate + L-Threonine. EC 4.2.3.1, 4.2.99.2; dG'0 -6.9 +/- 0.7 kcal/mol (eQuilibrator); KEGG R01466; MetaCyc THRESYN-RXN; BiGG THR4_1, THRS; Rhea 10840, 10841, 10842, 10843; also called O-Phospho-L-homoserine phospho-lyase (adding water); O-phospho-L-homoserine phosphate-lyase (adding water, L-threonine-forming); O-phospho-L-homoserine phosphate-lyase (adding water;L-threonine-forming); O-phospho-L-homoserine phospho-lyase (adding water); obsolete duplicate of rxn01069, rxn29012
ethanolamine-phosphate phosphate-lyase (deaminating; acetaldehyde-forming) (rxn00538): H2O + Phosphoethanolamine => Phosphate + NH3 + Acetaldehyde. EC 4.2.3.2; dG'0 -9.5 +/- 0.7 kcal/mol (eQuilibrator); KEGG R00748; MetaCyc ETHANOLAMINE-PHOSPHATE-PHOSPHO-LYASE-RXN; Rhea 17889, 17890, 17891, 17892; also called Ethanolamine-phosphate phospho-lyase (deaminating); O-phosphoethanolamine-phospholyase; O-phosphorylethanol-amine phospho-lyase; amino alcohol O-phosphate phospholyase
glycerone-phosphate phosphate-lyase (methylglyoxal-forming) (rxn00748): Glycerone-phosphate => Phosphate + 2-Oxopropanal. EC 4.2.3.3; dG'0 -12.1 +/- 0.5 kcal/mol (eQuilibrator); KEGG R01016; MetaCyc METHGLYSYN-RXN; BiGG MGSA; Rhea 17937, 17938, 17939, 17940; also called Glycerone-phosphate phospho-lyase; glycerone-phosphate phospho-lyase; methylglyoxal synthase; methylglyoxal synthetase
2-Dehydro-3-deoxy-D-arabino-heptonate 7-phosphate phosphate-lyase (cyclyzing) (rxn02212): DAHP => Phosphate + 5-Dehydroquinate. EC 4.2.3.4; KEGG R03083; MetaCyc 3-DEHYDROQUINATE-SYNTHASE-RXN; BiGG ARO1_1, DHQS; Rhea 21968, 21969, 21970, 21971; also called (cyclyzing); 2-Dehydro-3-deoxy-D-arabino-heptonate 7-phosphate phosphate-lyase; 3-dehydroquinate synthase; 3-dehydroquinate synthetase
3-DEHYDROQUINATE-SYNTHASE-RXN.d (rxn32559): DAHP => Phosphate + 5-Dehydroquinate. EC 4.2.3.4; KEGG R03083; MetaCyc 3-DEHYDROQUINATE-SYNTHASE-RXN; BiGG ARO1_1, DHQS; Rhea 21968, 21969, 21970, 21971; also called (cyclyzing); 2-Dehydro-3-deoxy-D-arabino-heptonate 7-phosphate phosphate-lyase; 2-Dehydro-3-deoxy-D-arabino-heptonate 7-phosphate phosphate-lyase (cyclyzing); 3-dehydroquinate synthase; obsolete duplicate of rxn02212
5-O-(1-Carboxyvinyl)-3-phosphoshikimate phosphate-lyase (chorismate-forming) (rxn01255): 5-O--1-Carboxyvinyl-3-phosphoshikimate => Phosphate + Chorismate. EC 4.2.3.5; KEGG R01714; MetaCyc CHORISMATE-SYNTHASE-RXN; BiGG ARO2, CHORS; Rhea 21020, 21021, 21022, 21023; also called 5-O-(1-Carboxyvinyl)-3-phosphoshikimate phosphate-lyase; 5-O-(1-carboxyvinyl)-3-phosphoshikimate phosphate-lyase; Chorismate synthase; chorismate synthase
Chorismate synthase (rxn32460): 5-O--1-Carboxyvinyl-3-phosphoshikimate => Phosphate + Chorismate. EC 4.2.3.5; KEGG R01714; MetaCyc CHORISMATE-SYNTHASE-RXN; BiGG ARO2, CHORS; Rhea 21020, 21021, 21022, 21023; also called 5-O-(1-Carboxyvinyl)-3-phosphoshikimate phosphate-lyase; 5-O-(1-Carboxyvinyl)-3-phosphoshikimate phosphate-lyase (chorismate-forming); 5-O-(1-carboxyvinyl)-3-phosphoshikimate phosphate-lyase; 5-O-(1-carboxyvinyl)-3-phosphoshikimate phosphate-lyase (chorismate-forming); obsolete duplicate of rxn01255
trans,trans-farnesyl-diphosphate diphosphate-lyase (cyclizing, trichodiene-forming) (rxn01657): Farnesyldiphosphate => PPi + Trichodiene. EC 4.2.3.6; KEGG R02306; MetaCyc TRICHODIENE-SYNTHASE-RXN; Rhea 12052, 12053, 12054, 12055; also called (2E,6E)-farnesyl diphosphate diphosphate-lyase (cyclizing, trichodiene-forming); sesquiterpene cyclase; trans,trans-Farnesyl-diphosphate sesquiterpenoid-lyase; trans,trans-farnesyl-diphosphate sesquiterpenoid-lyase
2-trans,6-trans-farnesyldiphosphate diphosphate-lyase (cyclizing, pentalenene-forming) (rxn01656): Farnesyldiphosphate <=> PPi + Pentalenene. EC 4.2.3.7; KEGG R02305; MetaCyc PENTALENENE-SYNTHASE-RXN; Rhea 18081, 18082, 18083, 18084; also called (2E,6E)-farnesyl diphosphate diphosphate-lyase (cyclizing, pentalenene-forming); 2-trans,6-trans-farnesyldiphosphate diphosphate-lyase (cyclizing,; pentalenene synthase; pentalenene synthetase
Geranylgeranyl-diphosphate diphosphate-lyase (cyclizing) (rxn01488): Geranylgeranyl diphosphate => PPi + Casbene. EC 4.2.3.8; KEGG R02064; MetaCyc CASBENE-SYNTHASE-RXN; Rhea 14901, 14902, 14903, 14904; also called Geranylgeranyl-diphosphate pyrophosphate-lyase (cyclizing); casbene synthase; casbene synthetase; geranylgeranyl-diphosphate diphosphate-lyase (cyclizing, casbene-forming)
trans,trans-Farnesyl-diphosphate farnesyltransferase (bicyclizing) (rxn01658): Farnesyldiphosphate => PPi + Aristolochene. EC 4.2.3.9; KEGG R02307; MetaCyc ARISTOLOCHENE-SYNTHASE-RXN; Rhea 19825, 19826, 19827, 19828; also called (2E,6E)-farnesyl diphosphate diphosphate-lyase (cyclizing, aristolochene-forming); aristolochene synthase; sesquiterpene cyclase; trans,trans-farnesyl diphosphate aristolochene-lyase
geranyl-diphosphate diphosphate-lyase [cyclizing, (-)-endo-fenchol-forming] (rxn01467): H2O + Geranyldiphosphate <=> PPi + Fenchyl alcohol. EC 4.2.3.10; KEGG R02004; MetaCyc 4.2.3.10-RXN; Rhea 20565, 20566, 20567, 20568; also called (-)-endo-fenchol cyclase; (-)-endo-fenchol synthase; geranyl pyrophosphate:(-)-endo-fenchol cyclase
Geranyl-diphosphate diphosphate-lyase (cyclizing, sabinene-hydrate-forming) (rxn01468): H2O + Geranyldiphosphate => PPi + Sabinene hydrate. EC 4.2.3.11; KEGG R02006; MetaCyc 4.2.3.11-RXN; also called Geranyl-diphosphate pyrophosphate-lyase (cyclizing,; sabinene hydrate cyclase; sabinene-hydrate synthase; sabinene-hydrate-forming)
2-amino-4-hydroxy-6-(erythro-1,2,3-trihydroxypropyl) dihydropteridine triphosphate lyase (rxn02986): 7,8-Dihydroneopterin 3'-triphosphate <=> Triphosphate + 6-Pyruvoyltetrahydropterin. EC 4.2.3.12; KEGG R04286; MetaCyc 4.2.3.12-RXN; BiGG PTHPS; Rhea 22048, 22049, 22050, 22051; also called 2-Amino-4-hydroxy-6-(erythro-1,2,3-trihydroxypropyl); 2-amino-4-oxo-6-[(1S,2R)-1,2-dihydroxy-3-triphosphooxypropyl]-7,8-dihydroxypteridine triphosphate lyase; 6-[(1S,2R)-1,2-dihydroxy-3-triphosphooxypropyl]-7,8-dihydropterin triphosphate-lyase (6-pyruvoyl-5,6,7,8-tetrahydropterin-forming); 6-pyruvoyltetrahydropterin synthase
2-Amino-4-oxo-6-(erythro-1',2',3'-trihydroxypropyl)-7,8- (rxn03237): 3 H2O + 2-Amino-4-oxo-6-(erythro-1',2',3'-trihydroxypropyl)-7,8- dihydroxypteridine triphosphate <=> 3 Phosphate + 2-Amino-4-oxo-6-(1',2'-dioxoprolyl)-7,8-dihydroxypteridine. EC 4.2.3.12; also called dihydroxypteridine triphosphate; not balanced as written (MI:H:-8/O:-1|CI:-4)
2-trans,6-trans-Farnesyl-diphosphate diphosphate-lyase (cyclizing, (+)-delta-cadinene-forming) (rxn01661): Farnesyldiphosphate => PPi + (+)-delta-Cadinene. EC 4.2.3.13; KEGG R02311; MetaCyc 4.6.1.11-RXN; Rhea 19525, 19526, 19527, 19528; also called (+)-delta-cadinene synthase; (+)-delta-cadinene-forming); (2E,6E)-farnesyl diphosphate diphosphate-lyase (cyclizing, (+)-delta-cadinene-forming); 2-trans,6-trans-Farnesyl-diphosphate diphosphate-lyase (cyclizing,
beta-geraniolene synthase (rxn06074): Geranyldiphosphate => PPi + Pinene. EC 4.2.3.14; KEGG R02012; also called (-)-(1S,5S)-pinene synthase; geranyldiphosphate diphosphate lyase (pinene forming); pinene synthase
geranyldiphosphate diphosphate-lyase (myrcene-forming) (rxn01471): Geranyldiphosphate => PPi + Myrcene. EC 4.2.3.15; KEGG R02009; MetaCyc RXN-5110; Rhea 16965, 16966, 16967, 16968; also called geranyl-diphosphate diphosphate-lyase (myrcene-forming); geranyldiphosphate diphosphate lyase (myrcene forming); myrcene synthase
geranyl-diphosphate diphosphate-lyase [cyclizing; (4S)-limonene-forming] (rxn01473): Geranyldiphosphate => PPi + Limonene. EC 4.2.3.16; KEGG R02013; MetaCyc 4.2.3.16-RXN; Rhea 12869, 12870, 12871, 12872; also called (-)-(4S)-limonene synthase; (-)-(4S)-limonene-forming]; (4S)-limonene synthase; 4S-(-)-limonene synthase
4.2.3.16-RXN.e (rxn37997): Geranyldiphosphate => PPi + Limonene. EC 4.2.3.16; KEGG R02013; MetaCyc 4.2.3.16-RXN; Rhea 12869, 12870, 12871, 12872; also called (-)-(4S)-limonene synthase; (-)-(4S)-limonene-forming]; (4S)-limonene synthase; 4S-(-)-limonene synthase; obsolete duplicate of rxn01473
Geranylgeranyl-diphosphate diphosphate-lyase (cyclizing, taxadiene forming) (rxn04179): Geranylgeranyl diphosphate => PPi + Taxa-4,11-diene. EC 4.2.3.17; KEGG R06305; MetaCyc 4.2.3.17-RXN; Rhea 20912, 20913, 20914, 20915; also called Geranylgeranyl-diphosphate diphosphate-lyase (cyclizing, taxadiene; forming); geranylgeranyl-diphosphate diphosphate-lyase (cyclizing, taxa-4,11-diene-forming); geranylgeranyl-diphosphate diphosphate-lyase (cyclizing, taxadiene-forming)